Organism: Rhodopseudomonas palustris (strain BisB18)

Sub-pathway: succinate from succinyl-CoA (ligase route)
Step 1 of 1: Succinate--CoA ligase [ADP-forming] subunit beta, gene sucC (RPC_0193), UniProt Q21CW8, EC 6.2.1.5
  succinyl-CoA + ADP + phosphate => succinate + ATP + CoA [RHEA:17661]
  succinyl-CoA + GDP + phosphate => GTP + succinate + CoA [RHEA:22120]
  Cofactors: Mg(2+)
  Function: Succinyl-CoA synthetase functions in the citric acid cycle (TCA), coupling the hydrolysis of succinyl-CoA to the synthesis of either ATP or GTP and thus represents the only step of substrate-level phosphorylation in the TCA. The beta subunit provides nucleotide specificity of the enzyme and binds the substrate succinate, while the binding sites for coenzyme A and phosphate are found in the alpha subunit.
  Evidence for the pathway: by sequence model

Pathway: tricarboxylic acid cycle (carbohydrate metabolism) in Rhodopseudomonas palustris (strain BisB18).
